XREP stress pathway components and relationships
A Genetic Analysis of the Caenorhabditis elegans Detoxification Response. Tetsunari Fukushige, et al. Genetics. 2017 Jun;206(2):939-952. PMC5499196, F7

XREP stress pathway components and relationships. (A) Genetic pathway for the stress response. The stress response pathway based on the genetic results of this study is shown; this pathway is consistent with several previous studies of many of the components (, ; ; ; ; ; ; ; ; ; ; ). We propose that XREP-4 functions as a key sensor or trigger point in the pathway, the levels of which regulate WDR-23 stability, which in turn regulates SKN-1 transcriptional activity. In nonstress conditions, WDR-23 is able to prevent SKN-1 from activating the pathway (; ; ; ). In our model, reduction or loss of ALH-6 activity results in the buildup of a toxic metabolic intermediate, pyrroline-5-carboxylate, that directly or indirectly upregulates XREP-4 levels. XREP-4 functions with SKR-1/2 to reduce WDR-23 activity in a Skp I, Cul-1, and F-box protein-type ubiquitin-mediated degradation process, releasing SKN-1 that serves as a master transcriptional activator of downstream stress response target genes, including gst-4. (B) Activity relationships and roles among stress pathway components. The stress pathway factors in this study are listed, their role defined, and colored to indicate if their activity promotes suppression (green) or activation (red) of the stress response. (C) Summary of some of the stress pathways operating through SKN-1. Inputs from several stress pathways converging on SKN-1 are shown, including xenobiotic/endogenous stress (this study), oxidative stress through the p38 MAPK Pathway (), and nutritional stress through the insulin signaling pathway [reviewed in ].

Candidate Caenorhabditis elegans genes, from OCR of the figure and alias matching: alh-6, xrep-4, skr-1, skr-2, wdr-23, skn-1, gst-4
